Organism: Homo sapiens
Category: Metabolite Pathway / Metabolic

Description:
Metabolites of Pentobarbital are predicted with biotransformer.

Proteins:
Cytochrome P450 3A4 (CYP3A4, P08684)

Compounds and other labels in the diagram:
Liver; Pentobarbital

References:
PMID 35536252, PMID 11181494, PMID 3460094, PMID 3267210

Pathway: Pentobarbital Predicted Metabolism Pathway (SMP0174607, PW176282)